# (GalNAc)1 (GlcNAc)3 (LFuc)1 (Man)3
KEGG glycan G05306

Properties
  Mass: 1463.4
  Composition: (GalNAc)1 (GlcNAc)3 (LFuc)1 (Man)3

Cross-references
  CCSD
  :
  28383
  45056
  46725
  GlyTouCan:
  G78342SP
  JCGGDB:
  JCGG-STR011562
